# MBTPS1
Organism: Homo sapiens
Identifier: Q14703
Protein name: Membrane-bound transcription factor site-1 protease

Regulation collected from pathway and interaction resources:
- Signalling regulators without a cited paper, each activates MBTPS1: GNGT1, PDGFRA, SPHK1 [Cui2007, Wang]; SCAP [Wang]
- Signalling regulators without a cited paper, each inhibits MBTPS1: HHATL [KEGG]
- STAT6 (Signal transducer and activator of transcription 6) regulates transcription of MBTPS1 [PAZAR; PMID 21828071]
- Binding partners, no direction known: CANX [HINT, HPRD, SPIKE; PMID 29568061, 33961781, 35271311, 11756446, 16189514]; S1PR1 [Cui2007, Wang]

Intercellular roles and location: intracellular, receptor, transmembrane, transmembrane predicted